Peptide methionine sulfoxide reductase MsrA (gene MSRA, UniProt Q1JI75, HMDBP13685); also called Protein-methionine-S-oxide reductase, Peptide-methionine (S)-S-oxide reductase, Peptide Met(O) reductase

Organism: Streptococcus pyogenes MGAS10270
EC: 1.8.4.11
Specific function: Has an important function as a repair enzyme for proteins that have been inactivated by oxidation. Catalyzes the reversible oxidation-reduction of methionine sulfoxide in proteins to methionine.
Domains: PMSR (PF01625)

Gene Ontology:
Biological process: cellular protein modification process
Molecular function: peptide-methionine (S)-S-oxide reductase activity; L-methionine:thioredoxin-disulfide S-oxidoreductase activity

References:
PMID 16636287